Relations between molecules in a Homo sapiens pathway from INOH.
The pairs below are inferred automatically from reactions and complexes. Any citations are for those, not for the pair itself. Where INOH names a whole class, such as kinases, every member is listed, tested or not.

- Each of Fumaric acid, succinic acid, ubiquinol is consumed under control of SDHA, SDHB.
- ubiquinones is consumed under control of SDHA, SDHB [PMID 6945861].
- Each of Fumaric acid, ubiquinol is used to produce succinic acid, ubiquinones.
- Each of succinic acid, ubiquinones is used to produce Fumaric acid, ubiquinol.
- Each of SDHA, SDHB controls production of Fumaric acid, succinic acid, ubiquinones; ubiquinol [PMID 6945861, 8682198, 23564345, 23747254, 25564869].
- Fumaric acid reacts with ubiquinol.
- succinic acid reacts with ubiquinones.

Genes (2): SDHA, SDHB
Small molecules (4): Fumaric acid; succinic acid; ubiquinol; ubiquinones

Pathway: Succinic acid + Ubiquinone = Fumaric acid + Ubiquinol ( Arginine and Proline metabolism )